9-(hydroxymethyl)-3-(1-adamantyl)hexahydrocannabinol
Mus musculus, Comparative Toxicogenomics Database, MeSH C585445

Effects on cell and tissue processes:
- 9-(hydroxymethyl)-3-(1-adamantyl)hexahydrocannabinol results in decreased behavioral response to pain, in Tail (PMID 27231154)
- [Dronabinol results in increased negative regulation of response to drug] inhibits the reaction [9-(hydroxymethyl)-3-(1-adamantyl)hexahydrocannabinol results in decreased behavioral response to pain], in Tail (PMID 27231154)
- [Dronabinol results in increased negative regulation of response to drug] inhibits the reaction [9-(hydroxymethyl)-3-(1-adamantyl)hexahydrocannabinol results in increased positive regulation of urine volume], in Urine (PMID 27231154)
- 9-(hydroxymethyl)-3-(1-adamantyl)hexahydrocannabinol results in increased positive regulation of urine volume, in Urine (PMID 27231154)
- 9-(hydroxymethyl)-3-(1-adamantyl)hexahydrocannabinol results in decreased sensory perception of pain, in Tail (PMID 29311110)
- AM6538 inhibits the reaction [9-(hydroxymethyl)-3-(1-adamantyl)hexahydrocannabinol results in decreased sensory perception of pain], in Tail (PMID 29311110)
- Rimonabant inhibits the reaction [9-(hydroxymethyl)-3-(1-adamantyl)hexahydrocannabinol results in decreased sensory perception of pain], in Tail (PMID 29311110)
